MNXR151640: R group coenzyme a ligase

Reaction: Rtotalcoa c + H2O = CoA + Rtotal c
Not balanced or not checked.

The same reaction in each source database:
- BiGG ARTCOAL1_cho (R group coenzyme a ligase): Coenzyme A + H+ + Rtotal c = H2O H2O + Rtotalcoa c
